Receptor: CADM1
Organism: Homo sapiens
Protein name: Cell adhesion molecule 1

Ligands in cell-cell communication lists:
- CADM3 (Cell adhesion molecule 3): listed by Baccin 2019 (via LIANA), CellChatDB v2, CellPhoneDB v5, ConnectomeDB2025, LIANA consensus, NicheNet v1, NicheNet v2, connectomeDB2020; CADM signalling; cell-cell contact; Adhesion by CADM; adhesion-adhesion; plasma membrane ligand; predicted; PMID 33397712, 15741237, 30131958
- CRTAM (Cytotoxic and regulatory T-cell molecule): listed by Baccin 2019 (via LIANA), CellChatDB v2, CellPhoneDB v5, ConnectomeDB2025, LIANA consensus, NicheNet v1, NicheNet v2, connectomeDB2020; CADM signalling; cell-cell contact; adhesion-adhesion; plasma membrane ligand; predicted; PMID 26694968, 16091383, 30131958
- CADM1 (Cell adhesion molecule 1): listed by CellChatDB v2, CellPhoneDB v5, ConnectomeDB2025, ICELLNET v2, NicheNet v1, NicheNet v2, connectomeDB2020; CADM signalling; cell-cell contact; Adhesion by CADM; adhesion-adhesion; Cell adhesion; plasma membrane ligand; PMID 24503895, 12826663, 17250899, 22703826, 25268382, 30131958
- NECTIN3 (Nectin-3): listed by Baccin 2019 (via LIANA), ConnectomeDB2025, LIANA consensus, NicheNet v2, connectomeDB2020; plasma membrane ligand; inferred from the human pair; PMID 22703826
- CADM2 (Cell adhesion molecule 2): listed by Cellinker (via LIANA), ConnectomeDB2025, NicheNet v2; PMID 30131958
- ADAM10 (Disintegrin and metalloproteinase domain-containing protein 10): listed by CellTalkDB, LIANA consensus; PMID 22172944
- CADM4 (Cell adhesion molecule 4): listed by ConnectomeDB2025; PMID 30131958
- LGALS3 (Galectin-3): listed by NicheNet v1; predicted